Tryptophan synthase alpha chain (gene TRPA, UniProt Q5PNM0, HMDBP13288)

Organism: Salmonella enterica subsp. enterica serovar Paratyphi A str. ATCC 9150
EC: 4.2.1.20
Specific function: The alpha subunit is responsible for the aldol cleavage of indoleglycerol phosphate to indole and glyceraldehyde 3-phosphate.
Domains: Trp_syntA (PF00290)

Pathways:
Biosynthesis of amino acids (map01230); Biosynthesis of secondary metabolites (map01110); Glycine, serine and threonine metabolism (map00260); L-tryptophan biosynthesis; Phenylalanine, tyrosine and tryptophan biosynthesis (map00400)

Gene Ontology:
Molecular function: tryptophan synthase activity

References:
PMID 15531882